Mycotoxin biosynthesis in Fusarium heterosporum

Class: Mycotoxin biosynthesis

Member: Diels-Alderase fsa2, gene eqx3, UniProt S4W887, EC 5.5.1.-
  (5S)-3-[(2E,6R,8E,10E,12E)-2,6-dimethyltetradeca-2,8,10,12-tetraenoyl]-5-(hydroxymethyl)pyrrolidine-2,4-dione => trichosetin [RHEA:67328]
  Evidence for the pathway: curator inference (PMID:23614392)
Member: Trans-enoyl reductase eqxC, gene eqxC, UniProt S4W4F3, EC 1.-.-.-
  L-serine + 7 malonyl-CoA + acetyl-CoA + 2 S-adenosyl-L-methionine + 8 NADPH + ATP + 11 H(+) => (5S)-3-[(2E,6R,8E,10E,12E)-2,6-dimethyltetradeca-2,8,10,12-tetraenoyl]-5-(hydroxymethyl)pyrrolidine-2,4-dione + AMP + 2 S-adenosyl-L-homocysteine + 7 CO2 + diphosphate + 8 NADP(+) + 8 CoA + 6 H2O [RHEA:67324] PMID:23614392
  Evidence for the pathway: experimental (PMID:23614392)
Member: Methyltransferase eqxD, gene eqxD, UniProt S4W780, EC 2.1.1.-
  trichosetin + S-adenosyl-L-methionine => equisetin + S-adenosyl-L-homocysteine + H(+) [RHEA:57648] PMID:23614392
  Function: Methyltransferase; part of the gene cluster that mediates the biosynthesis of equisetin, a trans-fused decalin-containing tetramic acid with antimicrobial activity (PubMed:23614392). The PKS module of eqxS together with the enoylreductase eqxC catalyze the formation of the polyketide unit which is then conjugated to L-serine by the condensation domain of the eqxS NRPS module (PubMed:23614392). Activity of the Dieckmann cyclase domain (RED) results in release of the Dieckmann product intermediate (PubMed:18652469, PubMed:23614392). Diels-Alderase eqx3 is involved in endo-selective Diels-Alder cycloaddition to form the decalin ring, leading to the production of N-desmethylequisetin also called trichosetin (By similarity). Subsequent N-methylation is carried out by eqxD to give equisetin (PubMed:23614392).
  Evidence for the pathway: experimental (PMID:23614392)
Member: Cytochrome P450 monooxygenase eqxH, gene eqxH, UniProt S4W283, EC 1.-.-.-
  Cofactors: heme
  Location: Membrane; Single-pass membrane protein
  Function: Cytochrome P450 monooxygenase; part of the gene cluster that mediates the biosynthesis of equisetin, a trans-fused decalin-containing tetramic acid with antimicrobial activity (PubMed:23614392). The PKS module of eqxS together with the enoylreductase eqxC catalyze the formation of the polyketide unit which is then conjugated to L-serine by the condensation domain of the eqxS NRPS module (PubMed:23614392). Activity of the Dieckmann cyclase domain (RED) results in release of the Dieckmann product intermediate (PubMed:18652469, PubMed:23614392). Diels-Alderase eqx3 is involved in endo-selective Diels-Alder cycloaddition to form the decalin ring, leading to the production of N-desmethylequisetin also called trichosetin (By similarity). Subsequent N-methylation is carried out by eqxD to give equisetin (PubMed:23614392).
  Evidence for the pathway: curator inference (PMID:23614392)
Member: Equisetin synthetase eqxS, gene eqxS, UniProt S4W172, EC 2.3.1.-, 6.3.2.-
  L-serine + 7 malonyl-CoA + acetyl-CoA + 2 S-adenosyl-L-methionine + 8 NADPH + ATP + 11 H(+) => (5S)-3-[(2E,6R,8E,10E,12E)-2,6-dimethyltetradeca-2,8,10,12-tetraenoyl]-5-(hydroxymethyl)pyrrolidine-2,4-dione + AMP + 2 S-adenosyl-L-homocysteine + 7 CO2 + diphosphate + 8 NADP(+) + 8 CoA + 6 H2O [RHEA:67324] PMID:18652469
  Evidence for the pathway: experimental (PMID:23614392)
Member: Trans-enoyl reductase fsdC, gene fsdC, UniProt S0ASL9, EC 1.-.-.-
  Function: Trans-enoyl reductase; part of the gene cluster that mediates the biosynthesis of fusaridione A, a bright yellow trans-fused decalin-containing tetramic acid with antimicrobial activity (PubMed:23614392). The PKS module of fsdS catalyzes the formation of the polyketide unit which is then conjugated to L-tyrosine by the condensation domain of the fsdS NRPS module. Activity of the Dieckmann cyclase domain (RED) results in release of the intermediate fusaridione A (PubMed:23614392). The unstable pyrrolidinedione ring of fusaridione A is opened through a reverse-Dieckmann reaction to afford its ring-opened form (PubMed:23614392).
  Evidence for the pathway: curator inference (PMID:15724180)
Member: Methyltransferase fsdD, gene fsdD, UniProt Q5SBL1, EC 2.1.1.-
  Function: Methyltransferase; part of the gene cluster that mediates the biosynthesis of fusaridione A, a bright yellow trans-fused decalin-containing tetramic acid with antimicrobial activity (PubMed:23614392). The PKS module of fsdS catalyzes the formation of the polyketide unit which is then conjugated to L-tyrosine by the condensation domain of the fsdS NRPS module. Activity of the Dieckmann cyclase domain (RED) results in release of the intermediate fusaridione A (PubMed:23614392). The unstable pyrrolidinedione ring of fusaridione A is opened through a reverse-Dieckmann reaction to afford its ring-opened form (PubMed:23614392).
  Evidence for the pathway: curator inference (PMID:23614392)
Member: Cytochrome P450 monooxygenase fsdH, gene fsdH, UniProt S0ARX1, EC 1.-.-.-
  Cofactors: heme
  Location: Membrane; Single-pass membrane protein
  Function: Cytochrome P450 monooxygenase; part of the gene cluster that mediates the biosynthesis of fusaridione A, a bright yellow trans-fused decalin-containing tetramic acid with antimicrobial activity (PubMed:23614392). The PKS module of fsdS catalyzes the formation of the polyketide unit which is then conjugated to L-tyrosine by the condensation domain of the fsdS NRPS module. Activity of the Dieckmann cyclase domain (RED) results in release of the intermediate fusaridione A (PubMed:23614392). The unstable pyrrolidinedione ring of fusaridione A is opened through a reverse-Dieckmann reaction to afford its ring-opened form (PubMed:23614392).
  Evidence for the pathway: curator inference (PMID:23614392)
Member: Prenyltransferase fsdK, gene fsdK, UniProt Q5SBK7, EC 2.5.1.-
  Function: Prenyltransferase; part of the gene cluster that mediates the biosynthesis of fusaridione A, a bright yellow trans-fused decalin-containing tetramic acid with antimicrobial activity (PubMed:23614392). The PKS module of fsdS catalyzes the formation of the polyketide unit which is then conjugated to L-tyrosine by the condensation domain of the fsdS NRPS module. Activity of the Dieckmann cyclase domain (RED) results in release of the intermediate fusaridione A (PubMed:23614392). The unstable pyrrolidinedione ring of fusaridione A is opened through a reverse-Dieckmann reaction to afford its ring-opened form (PubMed:23614392).
  Evidence for the pathway: curator inference (PMID:23614392)
Member: Fusaridione A synthetase fsdS, gene fsdS, UniProt Q5SBL6, EC 2.3.1.-, 6.3.2.-
  Function: Hybrid PKS-NRPS synthetase; part of the gene cluster that mediates the biosynthesis of fusaridione A, a bright yellow trans-fused decalin-containing tetramic acid with antimicrobial activity (PubMed:23614392). The PKS module of fsdS catalyzes the formation of the polyketide unit which is then conjugated to L-tyrosine by the condensation domain of the fsdS NRPS module. Activity of the Dieckmann cyclase domain (RED) results in release of the intermediate fusaridione A (PubMed:23614392). The unstable pyrrolidinedione ring of fusaridione A is opened through a reverse-Dieckmann reaction to afford its ring-opened form (PubMed:23614392).
  Evidence for the pathway: experimental (PMID:23614392)
